Galactose metabolism in Acinetobacter baumannii ATCC 19606 = CIP 70.34 = JCM 6841
Subsystem of Curated model of A. baumannii ATCC 19606 (BioModels MODEL2406250008), a genome-scale metabolic model of Acinetobacter baumannii ATCC 19606 = CIP 70.34 = JCM 6841. It holds 3 reactions and 6 genes.

- alpha-D-Glucose 6-phosphate ⇌ D-Glucose 1-phosphate in the cytoplasm. alpha-D-Glucose 1-phosphate 1,6-phosphomutase (EC 5.4.2.2, 5.4.2.5), encoded by PROKKA_00114 or PROKKA_01038.
- D-Glucose 1-phosphate + UTP → UDP-glucose + Diphosphate in the cytoplasm. UTP:alpha-D-glucose-1-phosphate uridylyltransferase (EC 2.7.7.9, 2.7.7.64), encoded by PROKKA_01042.
- UDP-glucose ⇌ UDP-alpha-D-galactose in the cytoplasm. UDP-glucose 4-epimerase (EC 5.1.3.2), encoded by PROKKA_01039 or PROKKA_02634 or PROKKA_00985.

Genes: PROKKA_01042, PROKKA_01039, PROKKA_02634, PROKKA_00985, PROKKA_00114, PROKKA_01038